Poly(amidoamine)
Homo sapiens, Comparative Toxicogenomics Database, MeSH C531249

Poly(amidoamine) analog results in increased expression of mRNA:
- ANKRD55, CNTN3, DLX4, DNER, EGR3, GIGYF2, GNGT1, H2BC11, IL18, LINC00314, MARCHF1, NPPC, PLCXD3, PPDPFL, PRKCB, PTGS2, SOD2 (PMID 23806026)

Poly(amidoamine) analog results in decreased expression of mRNA:
- CCL5, CFAP91, CHRM3, CSF2, FBXW10, G0S2, KCNC1, MATN2, NKX6-2, PI16, RBFOX1, RRAD, TMEM213, XYLT1 (PMID 23806026)

Poly(amidoamine) results in decreased expression of mRNA:
- ATP6V0E1, COX4I1, NDUFB4, NDUFB9 (PMID 19643170)

Poly(amidoamine) analog affects the expression of:
- CYP26A1, ROR1, TGFB1 (PMID 27193728)

Poly(amidoamine) results in increased cleavage of protein:
- CASP3, CASP9 (PMID 19643170)

Poly(amidoamine) results in increased expression of protein:
- BAX (PMID 19643170)

Poly(amidoamine) results in decreased expression of protein:
- BCL2 (PMID 19643170)

Poly(amidoamine) affects the localization of protein:
- CYCS (PMID 19643170)

Effects on cell and tissue processes:
- Poly(amidoamine) analog results in increased cell death, in Endothelial Cells, Cells, Cultured (PMID 23806026)
- Poly(amidoamine) analog results in increased cell death, in Neural Stem Cells (PMID 27193728)
- Poly(amidoamine) analog results in increased neuron differentiation, in Neural Stem Cells (PMID 27193728)
